Left side:
- uridine(341) in tmRNA: GENERIC:10630; reactive part UMP residue (CHEBI:65315, position 341)
- S-adenosyl-L-methionine [S-adenosyl-L-methionine zwitterion]: CHEBI:59789; formula C15H23N6O5S, charge 1; SMILES C[S+](CC[C@H]([NH3+])C(=O)[O-])C[C@H]1O[C@@H](n2cnc3c(N)ncnc32)[C@H](O)[C@@H]1O
Right side:
- 5-methyluridine(341) in tmRNA: GENERIC:10631; reactive part 5-methyluridine 5'-phosphate residue (CHEBI:74447, position 341)
- S-adenosyl-L-homocysteine [S-adenosyl-L-homocysteine zwitterion]: CHEBI:57856; formula C14H20N6O5S, charge 0; SMILES Nc1ncnc2c1ncn2[C@@H]1O[C@H](CSCC[C@H]([NH3+])C(=O)[O-])[C@@H](O)[C@H]1O
- H(+) [hydron]: CHEBI:15378; formula H, charge 1; SMILES [H+]
Reaction SMILES (left to right): *O[C@H]1[C@@H](O)[C@H](N2C=CC(=O)NC2=O)O[C@@H]1COP(*)(=O)[O-].C[S+](CC[C@H]([NH3+])C(=O)[O-])C[C@H]1O[C@@H](N2C=NC3=C2N=CN=C3N)[C@H](O)[C@@H]1O>>*O[C@H]1[C@@H](O)[C@H](N2C=C(C)C(=O)NC2=O)O[C@@H]1COP(*)(=O)[O-].NC1=NC=NC2=C1N=CN2[C@@H]1O[C@H](CSCC[C@H]([NH3+])C(=O)[O-])[C@@H](O)[C@H]1O.[H+]
Status: approved, chemically balanced.

Enzymes curated in Swiss-Prot (184 proteins, 184 organisms):
- Escherichia coli (strain K12): trmA, tRNA/tmRNA (uracil-C(5))-methyltransferase (P23003; experimental; PMID:23603891)
- Acinetobacter baumannii (strain AB0057): trmA, tRNA/tmRNA (uracil-C(5))-methyltransferase (B7I4Y4; by sequence model)
- Acinetobacter baumannii (strain AB307-0294): trmA, tRNA/tmRNA (uracil-C(5))-methyltransferase (B7H3Q6; by sequence model)
- Acinetobacter baumannii (strain ACICU): trmA, tRNA/tmRNA (uracil-C(5))-methyltransferase (B2HYZ7; by sequence model)
- Acinetobacter baumannii (strain ATCC 17978 / DSM 105126 / CIP 53.77 / LMG 1025 / NCDC KC755 / 5377): trmA, tRNA/tmRNA (uracil-C(5))-methyltransferase (A3M4W0; by sequence model)
- Acinetobacter baumannii (strain AYE): trmA, tRNA/tmRNA (uracil-C(5))-methyltransferase (B0VCX5; by sequence model)
- Acinetobacter baumannii (strain SDF): trmA, tRNA/tmRNA (uracil-C(5))-methyltransferase (B0VR22; by sequence model)
- Acinetobacter baylyi (strain ATCC 33305 / BD413 / ADP1): trmA, tRNA/tmRNA (uracil-C(5))-methyltransferase (Q6FBS0; by sequence model)
- Actinobacillus pleuropneumoniae serotype 3 (strain JL03): trmA, tRNA/tmRNA (uracil-C(5))-methyltransferase (B0BU06; by sequence model)
- Actinobacillus pleuropneumoniae serotype 5b (strain L20): trmA, tRNA/tmRNA (uracil-C(5))-methyltransferase (A3N3R7; by sequence model)
- Actinobacillus pleuropneumoniae serotype 7 (strain AP76): trmA, tRNA/tmRNA (uracil-C(5))-methyltransferase (B3GZC6; by sequence model)
- Actinobacillus succinogenes (strain ATCC 55618 / DSM 22257 / CCUG 43843 / 130Z): trmA, tRNA/tmRNA (uracil-C(5))-methyltransferase (A6VLF9; by sequence model)
- Aeromonas hydrophila subsp. hydrophila (strain ATCC 7966 / DSM 30187 / BCRC 13018 / CCUG 14551 / JCM 1027 / KCTC 2358 / NCIMB 9240 / NCTC 8049): trmA, tRNA/tmRNA (uracil-C(5))-methyltransferase (A0KQR3; by sequence model)
- Aeromonas salmonicida (strain A449): trmA, tRNA/tmRNA (uracil-C(5))-methyltransferase (A4SHG2; by sequence model)
- Aggregatibacter aphrophilus (strain NJ8700) (Haemophilus aphrophilus): trmA, tRNA/tmRNA (uracil-C(5))-methyltransferase (C6AQU6; by sequence model)
- Aliarcobacter butzleri (strain RM4018) (Arcobacter butzleri): trmA, tRNA/tmRNA (uracil-C(5))-methyltransferase (A8EWU8; by sequence model)
- Aliivibrio fischeri (strain ATCC 700601 / ES114) (Vibrio fischeri): trmA, tRNA/tmRNA (uracil-C(5))-methyltransferase (Q5E215; by sequence model)
- Aliivibrio fischeri (strain MJ11) (Vibrio fischeri): trmA, tRNA/tmRNA (uracil-C(5))-methyltransferase (B5FCA6; by sequence model)
- Aliivibrio salmonicida (strain LFI1238) (Vibrio salmonicida (strain LFI1238)): trmA, tRNA/tmRNA (uracil-C(5))-methyltransferase (B6ENT4; by sequence model)
- Alteromonas mediterranea (strain DSM 17117 / CIP 110805 / LMG 28347 / Deep ecotype): trmA, tRNA/tmRNA (uracil-C(5))-methyltransferase (B4RYR7; by sequence model)
- Aromatoleum aromaticum (strain DSM 19018 / LMG 30748 / EbN1) (Azoarcus sp. (strain EbN1)): trmA, tRNA/tmRNA (uracil-C(5))-methyltransferase (Q5P8D0; by sequence model)
- Azoarcus olearius: trmA, tRNA/tmRNA (uracil-C(5))-methyltransferase (A1K524; by sequence model)
- Azotobacter vinelandii (strain DJ / ATCC BAA-1303): trmA, tRNA/tmRNA (uracil-C(5))-methyltransferase (C1DLS8; by sequence model)
- Campylobacter concisus (strain 13826): trmA, tRNA/tmRNA (uracil-C(5))-methyltransferase (A7ZDV3; by sequence model)
- Campylobacter curvus (strain 525.92): trmA, tRNA/tmRNA (uracil-C(5))-methyltransferase (A7GY40; by sequence model)
- Campylobacter fetus subsp. fetus (strain 82-40): trmA, tRNA/tmRNA (uracil-C(5))-methyltransferase (A0RPL1; by sequence model)
- Campylobacter hominis (strain ATCC BAA-381 / DSM 21671 / CCUG 45161 / LMG 19568 / NCTC 13146 / CH001A): trmA, tRNA/tmRNA (uracil-C(5))-methyltransferase (A7I332; by sequence model)
- Campylobacter jejuni (strain RM1221): trmA, tRNA/tmRNA (uracil-C(5))-methyltransferase (Q5HUW5; by sequence model)
- Campylobacter jejuni subsp. doylei (strain ATCC BAA-1458 / RM4099 / 269.97): trmA, tRNA/tmRNA (uracil-C(5))-methyltransferase (A7H422; by sequence model)
- Campylobacter jejuni subsp. jejuni serotype O:2 (strain ATCC 700819 / NCTC 11168): trmA, tRNA/tmRNA (uracil-C(5))-methyltransferase (Q9PP92; by sequence model)
- Campylobacter jejuni subsp. jejuni serotype O:23/36 (strain 81-176): trmA, tRNA/tmRNA (uracil-C(5))-methyltransferase (A1VZH5; by sequence model)
- Campylobacter jejuni subsp. jejuni serotype O:6 (strain 81116 / NCTC 11828): trmA, tRNA/tmRNA (uracil-C(5))-methyltransferase (A8FLP0; by sequence model)
- Campylobacter lari (strain RM2100 / D67 / ATCC BAA-1060): trmA, tRNA/tmRNA (uracil-C(5))-methyltransferase (B9KCK3; by sequence model)
- Cellvibrio japonicus (strain Ueda107) (Pseudomonas fluorescens subsp. cellulosa): trmA, tRNA/tmRNA (uracil-C(5))-methyltransferase (B3PJ74; by sequence model)
- Chromohalobacter israelensis (strain ATCC BAA-138 / DSM 3043 / CIP 106854 / NCIMB 13768 / 1H11) (Chromohalobacter salexigens): trmA, tRNA/tmRNA (uracil-C(5))-methyltransferase (Q1QXW4; by sequence model)
- Citrobacter koseri (strain ATCC BAA-895 / CDC 4225-83 / SGSC4696): trmA, tRNA/tmRNA (uracil-C(5))-methyltransferase (A8AKV5; by sequence model)
- Colwellia psychrerythraea (strain 34H / ATCC BAA-681) (Vibrio psychroerythus): trmA, tRNA/tmRNA (uracil-C(5))-methyltransferase (Q48A12; by sequence model)
- Cronobacter sakazakii (strain ATCC BAA-894) (Enterobacter sakazakii): trmA, tRNA/tmRNA (uracil-C(5))-methyltransferase (A7ML95; by sequence model)
- Dechloromonas aromatica (strain RCB): trmA, tRNA/tmRNA (uracil-C(5))-methyltransferase (Q47F12; by sequence model)
- Dichelobacter nodosus (strain VCS1703A): trmA, tRNA/tmRNA (uracil-C(5))-methyltransferase (A5EXH9; by sequence model)
- Dickeya chrysanthemi (strain Ech1591) (Dickeya zeae (strain Ech1591)): trmA, tRNA/tmRNA (uracil-C(5))-methyltransferase (C6CG41; by sequence model)
- Ectopseudomonas mendocina (strain ymp) (Pseudomonas mendocina): trmA, tRNA/tmRNA (uracil-C(5))-methyltransferase (A4XQI3; by sequence model)
- Edwardsiella ictaluri (strain 93-146): trmA, tRNA/tmRNA (uracil-C(5))-methyltransferase (C5BC48; by sequence model)
- Enterobacter sp. (strain 638): trmA, tRNA/tmRNA (uracil-C(5))-methyltransferase (A4WG46; by sequence model)
- Erwinia tasmaniensis (strain DSM 17950 / CFBP 7177 / CIP 109463 / NCPPB 4357 / Et1/99): trmA, tRNA/tmRNA (uracil-C(5))-methyltransferase (B2VGA5; by sequence model)
- Escherichia coli (strain 55989 / EAEC): trmA, tRNA/tmRNA (uracil-C(5))-methyltransferase (B7LA67; by sequence model)
- Escherichia coli (strain ATCC 8739 / DSM 1576 / NBRC 3972 / NCIMB 8545 / WDCM 00012 / Crooks): trmA, tRNA/tmRNA (uracil-C(5))-methyltransferase (B1IVB3; by sequence model)
- Escherichia coli (strain B / BL21-DE3): trmA, tRNA/tmRNA (uracil-C(5))-methyltransferase (C5WBK5; by sequence model)
- Escherichia coli (strain B / REL606): trmA, tRNA/tmRNA (uracil-C(5))-methyltransferase (C6UJK3; by sequence model)
- Escherichia coli (strain K12 / DH10B): trmA, tRNA/tmRNA (uracil-C(5))-methyltransferase (B1XBX6; by sequence model)
- Escherichia coli (strain K12 / MC4100 / BW2952): trmA, tRNA/tmRNA (uracil-C(5))-methyltransferase (C5A0R4; by sequence model)
- Escherichia coli (strain SE11): trmA, tRNA/tmRNA (uracil-C(5))-methyltransferase (B6I5I3; by sequence model)
- Escherichia coli (strain SMS-3-5 / SECEC): trmA, tRNA/tmRNA (uracil-C(5))-methyltransferase (B1LNS5; by sequence model)
- Escherichia coli (strain UTI89 / UPEC): trmA, tRNA/tmRNA (uracil-C(5))-methyltransferase (Q1R3U2; by sequence model)
- Escherichia coli O127:H6 (strain E2348/69 / EPEC): trmA, tRNA/tmRNA (uracil-C(5))-methyltransferase (B7UNU5; by sequence model)
- Escherichia coli O139:H28 (strain E24377A / ETEC): trmA, tRNA/tmRNA (uracil-C(5))-methyltransferase (A7ZUI5; by sequence model)
- Escherichia coli O157:H7: trmA, tRNA/tmRNA (uracil-C(5))-methyltransferase (Q8X723; by sequence model)
- Escherichia coli O157:H7 (strain EC4115 / EHEC): trmA, tRNA/tmRNA (uracil-C(5))-methyltransferase (B5Z069; by sequence model)
- Escherichia coli O17:K52:H18 (strain UMN026 / ExPEC): trmA, tRNA/tmRNA (uracil-C(5))-methyltransferase (B7NFR5; by sequence model)
- Escherichia coli O1:K1 / APEC: trmA, tRNA/tmRNA (uracil-C(5))-methyltransferase (A1AIE7; by sequence model)
- Escherichia coli O45:K1 (strain S88 / ExPEC): trmA, tRNA/tmRNA (uracil-C(5))-methyltransferase (B7MIA5; by sequence model)
- Escherichia coli O6:H1 (strain CFT073 / ATCC 700928 / UPEC): trmA, tRNA/tmRNA (uracil-C(5))-methyltransferase (Q8CXW3; by sequence model)
- Escherichia coli O6:K15:H31 (strain 536 / UPEC): trmA, tRNA/tmRNA (uracil-C(5))-methyltransferase (Q0TA91; by sequence model)
- Escherichia coli O7:K1 (strain IAI39 / ExPEC): trmA, tRNA/tmRNA (uracil-C(5))-methyltransferase (B7NU35; by sequence model)
- Escherichia coli O8 (strain IAI1): trmA, tRNA/tmRNA (uracil-C(5))-methyltransferase (B7M721; by sequence model)
- Escherichia coli O81 (strain ED1a): trmA, tRNA/tmRNA (uracil-C(5))-methyltransferase (B7MR93; by sequence model)
- Escherichia coli O9:H4 (strain HS): trmA, tRNA/tmRNA (uracil-C(5))-methyltransferase (A8A773; by sequence model)
- Escherichia fergusonii (strain ATCC 35469 / DSM 13698 / CCUG 18766 / IAM 14443 / JCM 21226 / LMG 7866 / NBRC 102419 / NCTC 12128 / CDC 0568-73): trmA, tRNA/tmRNA (uracil-C(5))-methyltransferase (B7LUM8; by sequence model)
- Glaesserella parasuis serovar 5 (strain SH0165) (Haemophilus parasuis): trmA, tRNA/tmRNA (uracil-C(5))-methyltransferase (B8F7Z1; by sequence model)
- Haemophilus ducreyi (strain 35000HP / ATCC 700724): trmA, tRNA/tmRNA (uracil-C(5))-methyltransferase (Q7U339; by sequence model)
- Haemophilus influenzae (strain 86-028NP): trmA, tRNA/tmRNA (uracil-C(5))-methyltransferase (Q4QM53; by sequence model)
- Haemophilus influenzae (strain ATCC 51907 / DSM 11121 / KW20 / Rd): trmA, tRNA/tmRNA (uracil-C(5))-methyltransferase (P31812; by sequence model)
- Haemophilus influenzae (strain PittEE): trmA, tRNA/tmRNA (uracil-C(5))-methyltransferase (A5UDM6; by sequence model)
- Helicobacter hepaticus (strain ATCC 51449 / 3B1): trmA, tRNA/tmRNA (uracil-C(5))-methyltransferase (Q7U326; by sequence model)
- Histophilus somni (strain 129Pt) (Haemophilus somnus): trmA, tRNA/tmRNA (uracil-C(5))-methyltransferase (Q0I1I7; by sequence model)
- Histophilus somni (strain 2336) (Haemophilus somnus): trmA, tRNA/tmRNA (uracil-C(5))-methyltransferase (B0UVN9; by sequence model)
- Hydrogenovibrio crunogenus (strain DSM 25203 / XCL-2) (Thiomicrospira crunogena): trmA, tRNA/tmRNA (uracil-C(5))-methyltransferase (Q31JA4; by sequence model)
- Idiomarina loihiensis (strain ATCC BAA-735 / DSM 15497 / L2-TR): trmA, tRNA/tmRNA (uracil-C(5))-methyltransferase (Q5QVT1; by sequence model)
- Klebsiella pneumoniae subsp. pneumoniae (strain ATCC 700721 / MGH 78578): trmA, tRNA/tmRNA (uracil-C(5))-methyltransferase (A6TGE9; by sequence model)
- Klebsiella variicola (strain 342) (Klebsiella pneumoniae): trmA, tRNA/tmRNA (uracil-C(5))-methyltransferase (B5XZ11; by sequence model)
- Mannheimia succiniciproducens (strain KCTC 0769BP / MBEL55E): trmA, tRNA/tmRNA (uracil-C(5))-methyltransferase (Q65PY6; by sequence model)
- Marinomonas sp. (strain MWYL1): trmA, tRNA/tmRNA (uracil-C(5))-methyltransferase (A6W3C7; by sequence model)
- Musicola paradisiaca (strain Ech703) (Dickeya paradisiaca) (Dickeya dadantii): trmA, tRNA/tmRNA (uracil-C(5))-methyltransferase (C6C5A0; by sequence model)
- Nautilia profundicola (strain ATCC BAA-1463 / DSM 18972 / AmH): trmA, tRNA/tmRNA (uracil-C(5))-methyltransferase (B9LA97; by sequence model)
- Neisseria gonorrhoeae: trmA, tRNA/tmRNA (uracil-C(5))-methyltransferase (P55134)
- Neisseria gonorrhoeae (strain ATCC 700825 / FA 1090): trmA, tRNA/tmRNA (uracil-C(5))-methyltransferase (Q5F757; by sequence model)
- Neisseria gonorrhoeae (strain NCCP11945): trmA, tRNA/tmRNA (uracil-C(5))-methyltransferase (B4RN45; by sequence model)
- Neisseria meningitidis serogroup A / serotype 4A (strain DSM 15465 / Z2491): trmA, tRNA/tmRNA (uracil-C(5))-methyltransferase (Q9JT82; by sequence model)
- Neisseria meningitidis serogroup B (strain ATCC BAA-335 / MC58): trmA, tRNA/tmRNA (uracil-C(5))-methyltransferase (Q9JYA0; by sequence model)
- Neisseria meningitidis serogroup C (strain 053442): trmA, tRNA/tmRNA (uracil-C(5))-methyltransferase (A9M1Q1; by sequence model)
- Neisseria meningitidis serogroup C / serotype 2a (strain ATCC 700532 / DSM 15464 / FAM18): trmA, tRNA/tmRNA (uracil-C(5))-methyltransferase (A1KV88; by sequence model)
- Nitratiruptor sp. (strain SB155-2): trmA, tRNA/tmRNA (uracil-C(5))-methyltransferase (A6Q2V7; by sequence model)
- Pasteurella multocida (strain Pm70): trmA, tRNA/tmRNA (uracil-C(5))-methyltransferase (Q9CK32; by sequence model)
- Pectobacterium atrosepticum (strain SCRI 1043 / ATCC BAA-672) (Erwinia carotovora subsp. atroseptica): trmA, tRNA/tmRNA (uracil-C(5))-methyltransferase (Q6CZB4; by sequence model)
- Pectobacterium carotovorum subsp. carotovorum (strain PC1): trmA, tRNA/tmRNA (uracil-C(5))-methyltransferase (C6DHQ1; by sequence model)
- Photobacterium profundum (strain SS9): trmA, tRNA/tmRNA (uracil-C(5))-methyltransferase (Q6LLU2; by sequence model)
- Photorhabdus laumondii subsp. laumondii (strain DSM 15139 / CIP 105565 / TT01) (Photorhabdus luminescens subsp. laumondii): trmA, tRNA/tmRNA (uracil-C(5))-methyltransferase (Q7MAX6; by sequence model)
- Proteus mirabilis (strain HI4320): trmA, tRNA/tmRNA (uracil-C(5))-methyltransferase (B4F1H4; by sequence model)
- Pseudoalteromonas atlantica (strain T6c / ATCC BAA-1087): trmA, tRNA/tmRNA (uracil-C(5))-methyltransferase (Q15NK9; by sequence model)
- Pseudoalteromonas translucida (strain TAC 125): trmA, tRNA/tmRNA (uracil-C(5))-methyltransferase (Q3ILM2; by sequence model)
- Pseudomonas aeruginosa (strain ATCC 15692 / DSM 22644 / CIP 104116 / JCM 14847 / LMG 12228 / 1C / PRS 101 / PAO1): trmA, tRNA/tmRNA (uracil-C(5))-methyltransferase (Q9HV78; by sequence model)
- Pseudomonas aeruginosa (strain LESB58): trmA, tRNA/tmRNA (uracil-C(5))-methyltransferase (B7V1D2; by sequence model)
- Pseudomonas aeruginosa (strain UCBPP-PA14): trmA, tRNA/tmRNA (uracil-C(5))-methyltransferase (Q02FV3; by sequence model)
- Pseudomonas entomophila (strain DSM 28517 / CCUG 61470 / CECT 7985 / L48): trmA, tRNA/tmRNA (uracil-C(5))-methyltransferase (Q1I4J8; by sequence model)
- Pseudomonas fluorescens: trmA, tRNA/tmRNA (uracil-C(5))-methyltransferase (Q9RHS9; by sequence model)
- Pseudomonas fluorescens (strain ATCC BAA-477 / NRRL B-23932 / Pf-5): trmA, tRNA/tmRNA (uracil-C(5))-methyltransferase (Q4K5P2; by sequence model)
- Pseudomonas fluorescens (strain Pf0-1): trmA, tRNA/tmRNA (uracil-C(5))-methyltransferase (Q3K6G9; by sequence model)
- Pseudomonas fluorescens (strain SBW25): trmA, tRNA/tmRNA (uracil-C(5))-methyltransferase (C3K2F6; by sequence model)
- Pseudomonas paraeruginosa (strain DSM 24068 / PA7) (Pseudomonas aeruginosa (strain PA7)): trmA, tRNA/tmRNA (uracil-C(5))-methyltransferase (A6VCH5; by sequence model)
- Pseudomonas putida (strain ATCC 47054 / DSM 6125 / CFBP 8728 / NCIMB 11950 / KT2440): trmA, tRNA/tmRNA (uracil-C(5))-methyltransferase (Q88E14; by sequence model)
- Pseudomonas putida (strain ATCC 700007 / DSM 6899 / JCM 31910 / BCRC 17059 / LMG 24140 / F1): trmA, tRNA/tmRNA (uracil-C(5))-methyltransferase (A5W926; by sequence model)
- Pseudomonas putida (strain GB-1): trmA, tRNA/tmRNA (uracil-C(5))-methyltransferase (B0KHR5; by sequence model)
- Pseudomonas putida (strain W619): trmA, tRNA/tmRNA (uracil-C(5))-methyltransferase (B1J3Q4; by sequence model)
- Pseudomonas savastanoi pv. phaseolicola (strain 1448A / Race 6) (Pseudomonas syringae pv. phaseolicola (strain 1448A / Race 6)): trmA, tRNA/tmRNA (uracil-C(5))-methyltransferase (Q48DT0; by sequence model)
- Pseudomonas syringae pv. syringae (strain B728a): trmA, tRNA/tmRNA (uracil-C(5))-methyltransferase (Q4ZNF5; by sequence model)
- Pseudomonas syringae pv. tomato (strain ATCC BAA-871 / DC3000): trmA, tRNA/tmRNA (uracil-C(5))-methyltransferase (Q87WA0; by sequence model)
- Psychromonas ingrahamii (strain DSM 17664 / CCUG 51855 / 37): trmA, tRNA/tmRNA (uracil-C(5))-methyltransferase (A1SSL6; by sequence model)
- Saccharophagus degradans (strain 2-40 / ATCC 43961 / DSM 17024): trmA, tRNA/tmRNA (uracil-C(5))-methyltransferase (Q21KA1; by sequence model)
- Salmonella agona (strain SL483): trmA, tRNA/tmRNA (uracil-C(5))-methyltransferase (B5F0V3; by sequence model)
- Salmonella arizonae (strain ATCC BAA-731 / CDC346-86 / RSK2980): trmA, tRNA/tmRNA (uracil-C(5))-methyltransferase (A9MHG7; by sequence model)
- Salmonella choleraesuis (strain SC-B67): trmA, tRNA/tmRNA (uracil-C(5))-methyltransferase (Q57H88; by sequence model)
- Salmonella dublin (strain CT_02021853): trmA, tRNA/tmRNA (uracil-C(5))-methyltransferase (B5FPX9; by sequence model)
- Salmonella enteritidis PT4 (strain P125109): trmA, tRNA/tmRNA (uracil-C(5))-methyltransferase (B5QXR0; by sequence model)
- Salmonella gallinarum (strain 287/91 / NCTC 13346): trmA, tRNA/tmRNA (uracil-C(5))-methyltransferase (B5REZ3; by sequence model)
- Salmonella heidelberg (strain SL476): trmA, tRNA/tmRNA (uracil-C(5))-methyltransferase (B4TCR0; by sequence model)
- Salmonella newport (strain SL254): trmA, tRNA/tmRNA (uracil-C(5))-methyltransferase (B4T0X5; by sequence model)
- Salmonella paratyphi A (strain AKU_12601): trmA, tRNA/tmRNA (uracil-C(5))-methyltransferase (B5BJN9; by sequence model)
- Salmonella paratyphi A (strain ATCC 9150 / SARB42): trmA, tRNA/tmRNA (uracil-C(5))-methyltransferase (Q5PK68; by sequence model)
- Salmonella paratyphi B (strain ATCC BAA-1250 / SPB7): trmA, tRNA/tmRNA (uracil-C(5))-methyltransferase (A9N0H5; by sequence model)
- Salmonella paratyphi C (strain RKS4594): trmA, tRNA/tmRNA (uracil-C(5))-methyltransferase (C0Q481; by sequence model)
- Salmonella schwarzengrund (strain CVM19633): trmA, tRNA/tmRNA (uracil-C(5))-methyltransferase (B4TQI0; by sequence model)
- Salmonella typhi: trmA, tRNA/tmRNA (uracil-C(5))-methyltransferase (Q8Z313; by sequence model)
- Salmonella typhimurium (strain LT2 / SGSC1412 / ATCC 700720): trmA, tRNA/tmRNA (uracil-C(5))-methyltransferase (P22038; by sequence model)
- Serratia proteamaculans (strain 568): trmA, tRNA/tmRNA (uracil-C(5))-methyltransferase (A8GL74; by sequence model)
- Shewanella amazonensis (strain ATCC BAA-1098 / SB2B): trmA, tRNA/tmRNA (uracil-C(5))-methyltransferase (A1S1Z8; by sequence model)
- Shewanella baltica (strain OS155 / ATCC BAA-1091): trmA, tRNA/tmRNA (uracil-C(5))-methyltransferase (A3DA80; by sequence model)
- Shewanella baltica (strain OS185): trmA, tRNA/tmRNA (uracil-C(5))-methyltransferase (A6WHQ8; by sequence model)
- Shewanella baltica (strain OS195): trmA, tRNA/tmRNA (uracil-C(5))-methyltransferase (A9KW82; by sequence model)
- Shewanella baltica (strain OS223): trmA, tRNA/tmRNA (uracil-C(5))-methyltransferase (B8EBM5; by sequence model)
- Shewanella denitrificans (strain OS217 / ATCC BAA-1090 / DSM 15013): trmA, tRNA/tmRNA (uracil-C(5))-methyltransferase (Q12SP8; by sequence model)
- Shewanella frigidimarina (strain NCIMB 400): trmA, tRNA/tmRNA (uracil-C(5))-methyltransferase (Q089S7; by sequence model)
- Shewanella halifaxensis (strain HAW-EB4): trmA, tRNA/tmRNA (uracil-C(5))-methyltransferase (B0TMV6; by sequence model)
- Shewanella loihica (strain ATCC BAA-1088 / PV-4): trmA, tRNA/tmRNA (uracil-C(5))-methyltransferase (A3Q962; by sequence model)
- Shewanella oneidensis (strain ATCC 700550 / JCM 31522 / CIP 106686 / LMG 19005 / NCIMB 14063 / MR-1): trmA, tRNA/tmRNA (uracil-C(5))-methyltransferase (Q8CX51; by sequence model)
- Shewanella pealeana (strain ATCC 700345 / ANG-SQ1): trmA, tRNA/tmRNA (uracil-C(5))-methyltransferase (A8GYV6; by sequence model)
- Shewanella piezotolerans (strain WP3 / JCM 13877): trmA, tRNA/tmRNA (uracil-C(5))-methyltransferase (B8CH56; by sequence model)
- Shewanella putrefaciens (strain CN-32 / ATCC BAA-453): trmA, tRNA/tmRNA (uracil-C(5))-methyltransferase (A4YB86; by sequence model)
- Shewanella sediminis (strain HAW-EB3): trmA, tRNA/tmRNA (uracil-C(5))-methyltransferase (A8G1G7; by sequence model)
- Shewanella sp. (strain ANA-3): trmA, tRNA/tmRNA (uracil-C(5))-methyltransferase (A0KRK4; by sequence model)
- Shewanella sp. (strain MR-4): trmA, tRNA/tmRNA (uracil-C(5))-methyltransferase (Q0HNV8; by sequence model)
- Shewanella sp. (strain MR-7): trmA, tRNA/tmRNA (uracil-C(5))-methyltransferase (Q0I0C6; by sequence model)
- Shewanella sp. (strain W3-18-1): trmA, tRNA/tmRNA (uracil-C(5))-methyltransferase (A1RP91; by sequence model)
- Shewanella woodyi (strain ATCC 51908 / MS32): trmA, tRNA/tmRNA (uracil-C(5))-methyltransferase (B1KN03; by sequence model)
- Shigella boydii serotype 18 (strain CDC 3083-94 / BS512): trmA, tRNA/tmRNA (uracil-C(5))-methyltransferase (B2TWG0; by sequence model)
- Shigella boydii serotype 4 (strain Sb227): trmA, tRNA/tmRNA (uracil-C(5))-methyltransferase (Q31U23; by sequence model)
- Shigella dysenteriae serotype 1 (strain Sd197): trmA, tRNA/tmRNA (uracil-C(5))-methyltransferase (Q32AE5; by sequence model)
- Shigella flexneri: trmA, tRNA/tmRNA (uracil-C(5))-methyltransferase (Q820Z9; by sequence model)
- Shigella flexneri serotype 5b (strain 8401): trmA, tRNA/tmRNA (uracil-C(5))-methyltransferase (Q0SY26; by sequence model)
- Shigella sonnei (strain Ss046): trmA, tRNA/tmRNA (uracil-C(5))-methyltransferase (Q3YV11; by sequence model)
- Sodalis glossinidius (strain morsitans): trmA, tRNA/tmRNA (uracil-C(5))-methyltransferase (Q2NQZ6; by sequence model)
- Stutzerimonas stutzeri (strain A1501) (Pseudomonas stutzeri): trmA, tRNA/tmRNA (uracil-C(5))-methyltransferase (A4VI15; by sequence model)
- Sulfurimonas denitrificans (strain ATCC 33889 / DSM 1251) (Thiomicrospira denitrificans (strain ATCC 33889 / DSM 1251)): trmA, tRNA/tmRNA (uracil-C(5))-methyltransferase (Q30RT5; by sequence model)
- Sulfurovum sp. (strain NBC37-1): trmA, tRNA/tmRNA (uracil-C(5))-methyltransferase (A6QBC0; by sequence model)
- Teredinibacter turnerae (strain ATCC 39867 / T7901): trmA, tRNA/tmRNA (uracil-C(5))-methyltransferase (C5BTY4; by sequence model)
- Tolumonas auensis (strain DSM 9187 / NBRC 110442 / TA 4): trmA, tRNA/tmRNA (uracil-C(5))-methyltransferase (C4L9A7; by sequence model)
- Vibrio atlanticus (strain LGP32) (Vibrio splendidus (strain Mel32)): trmA, tRNA/tmRNA (uracil-C(5))-methyltransferase (B7VM88; by sequence model)
- Vibrio campbellii (strain ATCC BAA-1116): trmA, tRNA/tmRNA (uracil-C(5))-methyltransferase (A7MXY6; by sequence model)
- Vibrio cholerae serotype O1 (strain ATCC 39315 / El Tor Inaba N16961): trmA, tRNA/tmRNA (uracil-C(5))-methyltransferase (Q9KVJ0; by sequence model)
- Vibrio cholerae serotype O1 (strain ATCC 39541 / Classical Ogawa 395 / O395): trmA, tRNA/tmRNA (uracil-C(5))-methyltransferase (A5F4M4; by sequence model)
- Vibrio cholerae serotype O1 (strain M66-2): trmA, tRNA/tmRNA (uracil-C(5))-methyltransferase (C3LPZ5; by sequence model)
- Vibrio parahaemolyticus serotype O3:K6 (strain RIMD 2210633): trmA, tRNA/tmRNA (uracil-C(5))-methyltransferase (Q87KN8; by sequence model)
- Vibrio vulnificus (strain CMCP6): trmA, tRNA/tmRNA (uracil-C(5))-methyltransferase (Q8DD43; by sequence model)
- Vibrio vulnificus (strain YJ016): trmA, tRNA/tmRNA (uracil-C(5))-methyltransferase (Q7MQ79; by sequence model)
- Wolinella succinogenes (strain ATCC 29543 / DSM 1740 / CCUG 13145 / JCM 31913 / LMG 7466 / NCTC 11488 / FDC 602W) (Vibrio succinogenes): trmA, tRNA/tmRNA (uracil-C(5))-methyltransferase (Q7M7T6; by sequence model)
- Yersinia enterocolitica serotype O:8 / biotype 1B (strain NCTC 13174 / 8081): trmA, tRNA/tmRNA (uracil-C(5))-methyltransferase (A1JI40; by sequence model)
- Yersinia pestis: trmA, tRNA/tmRNA (uracil-C(5))-methyltransferase (Q8ZAA0; by sequence model)
- Yersinia pestis (strain Pestoides F): trmA, tRNA/tmRNA (uracil-C(5))-methyltransferase (A4TRG1; by sequence model)
- Yersinia pestis bv. Antiqua (strain Angola): trmA, tRNA/tmRNA (uracil-C(5))-methyltransferase (A9R6N8; by sequence model)
- Yersinia pestis bv. Antiqua (strain Antiqua): trmA, tRNA/tmRNA (uracil-C(5))-methyltransferase (Q1CBU2; by sequence model)
- Yersinia pestis bv. Antiqua (strain Nepal516): trmA, tRNA/tmRNA (uracil-C(5))-methyltransferase (Q1CNP1; by sequence model)
- Yersinia pseudotuberculosis serotype I (strain IP32953): trmA, tRNA/tmRNA (uracil-C(5))-methyltransferase (Q66G58; by sequence model)
- Yersinia pseudotuberculosis serotype IB (strain PB1/+): trmA, tRNA/tmRNA (uracil-C(5))-methyltransferase (B2JZF7; by sequence model)
- Yersinia pseudotuberculosis serotype O:1b (strain IP 31758): trmA, tRNA/tmRNA (uracil-C(5))-methyltransferase (A7FD13; by sequence model)
- Yersinia pseudotuberculosis serotype O:3 (strain YPIII): trmA, tRNA/tmRNA (uracil-C(5))-methyltransferase (B1JQ46; by sequence model)

Literature: PMID:23603891, PMID:18451029

These participants make up RHEA:43612: uridine(341) in tmRNA + S-adenosyl-L-methionine = 5-methyluridine(341) in tmRNA + S-adenosyl-L-homocysteine + H(+)
Specific form of: a uridine in RNA + S-adenosyl-L-methionine = a 5-methyluridine in RNA + S-adenosyl-L-homocysteine + H(+) (RHEA:69867)
